# Inotersen (USAN/INN)
KEGG drug D10940

[Properties]
Formula: C230H318N69O121P19S19
Exact mass: 7178.0560
Mol weight: 7183.16
Type: Antisense oligonucleotide

[Targets]
TTR (mRNA)

[Classification]
Anatomical Therapeutic Chemical (ATC) classification > N NERVOUS SYSTEM > N07 OTHER NERVOUS SYSTEM DRUGS > N07X OTHER NERVOUS SYSTEM DRUGS > N07XX Other nervous system drugs > N07XX15 Inotersen
Target-based classification of drugs > Transporters > Other transporters > Others > TTR

[Comment]
Treatment of hereditary ATTR amyloidosis
ATC code: N07XX15
Chemical structure group: DG02693
Product (DG02693): D10941<US>

[Cross-references]
CAS: 1492984-65-2
PubChem: 342581794
